MNXR202525: reaction in the MetaNetX namespace

Reaction: NADH (MNXM10) + H(+) (MNXM1) + pyruvate (MNXM23) + NH4(+) (MNXM729302) = D-alanine (MNXM1105731) + NAD(+) (MNXM8) + H2O (WATER)
Mass and charge balanced.
Compounds:
- NADH (MNXM10; chebi:57945), C21H27N7O14P2, charge -2, SMILES NC(=O)C1=CN([C@@H]2O[C@H](COP(=O)([O-])OP(=O)([O-])OC[C@H]3O[C@@H](N4C=NC5=C4N=CN=C5N)[C@H](O)[C@@H]3O)[C@@H](O)[C@H]2O)C=CC1
- H(+) (MNXM1; mnx:PROTON), H, charge 1, SMILES [H+]
- pyruvate (MNXM23; chebi:15361), C3H3O3, charge -1, SMILES CC(=O)C(=O)[O-]
- NH4(+) (MNXM729302; chebi:28938), H4N, charge 1, SMILES [H][N+]([H])([H])[H]
- D-alanine (MNXM1105731; chebi:57416), C3H7NO2, charge 0, SMILES C[C@@H]([NH3+])C(=O)[O-]
- NAD(+) (MNXM8; chebi:57540), C21H26N7O14P2, charge -1, SMILES NC(=O)C1=CC=C[N+]([C@@H]2O[C@H](COP(=O)([O-])OP(=O)([O-])OC[C@H]3O[C@@H](N4C=NC5=C4N=CN=C5N)[C@H](O)[C@@H]3O)[C@@H](O)[C@H]2O)=C1
- H2O (WATER; mnx:WATER), H2O, charge 0, SMILES [H]O[H]

The same reaction in each source database:
- Rhea 76815: D-alanine + NAD(+) + H2O = pyruvate + NH4(+) + NADH + H(+)
